Glycan: (Fuc4NAc)1 (GlcNAc)1 (ManANAc)1 (P)1
KEGG glycan G07211

Properties:
Mass: 705.6
Composition: (Fuc4NAc)1 (GlcNAc)1 (ManANAc)1 (P)1

Cross-references:
CCSD
GlyTouCan: G19082OO
JCGGDB: JCGG-STR000784
